ZNF777
Organism: Homo sapiens
Identifier: Q9ULD5
Protein name: Zinc finger protein 777

Regulation collected from pathway and interaction resources:
1. Transcription factors without a cited paper, each regulates transcription of ZNF777: STAT1 [KEGG, PAZAR, DoRothEA confidence A]
2. Binding partners, no direction known: FAM9B [HINT, HuRI, IntAct; PMID 33961781, 32296183]

Intercellular roles and location: intracellular